# nuclear transcription factor Y, gamma
KEGG ortholog K08066
Symbol: NFYC, HAP5

Pathways:
  Antigen processing and presentation (map04612)
  Tuberculosis (map05152)

Functional classification:
  KEGG Orthology (KO) > Brite Hierarchies > Protein families: genetic information processing > Transcription factors
  Transcription factors > Eukaryotic type > beta-Scaffold factors with minor groove contacts > Heteromeric CCAAT factors

Genes in model organisms:
  Homo sapiens (human): NFYC
  Mus musculus (house mouse): Nfyc
  Drosophila melanogaster (fruit fly): Nf-YC
  Caenorhabditis elegans (nematode): nfyc-1
  Saccharomyces cerevisiae (budding yeast): HAP5
  Arabidopsis thaliana (thale cress): NF-YC9, NF-YC3, NF-YC2
  Rattus norvegicus (rat): Nfyc
  Danio rerio (zebrafish): nfyc
  Oryza sativa japonica (Japanese rice): 112936059, 4324193, 4326467, 4326495, 4328444, 4338359, HAP5B

Cross-references:
  COG: COG5208

References:
  Bellorini M et al. Cloning and expression of human NF-YC. Gene 193:119-25 (1997) PMID:9249075
  McNabb DS et al. Cloning of yeast HAP5: a novel subunit of a heterotrimeric complex required for CCAAT binding. Genes Dev 9:47-58 (1995) PMID:7828851
